A compound

Properties:
- Formula: C4H6N2
- Exact mass: 82.0531
- Mol weight: 82.10

This compound is Fomepizole.
KEGG compound C07837
Also called: 4-Methylpyrazole

Comment:
- Same as: D00707

Cross-references:
- CAS: 7554-65-6
- PubChem: 10039
- ChEBI: 5141
- PDB-CCD: 4PZ[PDBj]
- NIKKAJI: J35.396E
